MNXR197260: Acireductone Synthase (Homo Sapiens)

Reaction: 1,2-dihydroxy-5-(methylsulfanyl)pent-1-en-3-one + phosphate = 5-methylsulfanyl-2,3-dioxopentyl phosphate + H2O
Mass and charge balanced.
Compounds:
- 1,2-dihydroxy-5-(methylsulfanyl)pent-1-en-3-one (MNXM1369793; chebi:49252), C6H10O3S, charge 0, SMILES CSCCC(=O)/C(O)=C/O
- phosphate (MNXM9; chebi:43474), HO4P, charge -2, SMILES [H]OP(=O)([O-])[O-]
- 5-methylsulfanyl-2,3-dioxopentyl phosphate (MNXM162358; chebi:58828), C6H9O6PS, charge -2, SMILES CSCCC(=O)C(=O)COP(=O)([O-])[O-]
- H2O (WATER; mnx:WATER), H2O, charge 0, SMILES [H]O[H]
EC numbers: 3.1.3.77 (acireductone synthase)

The same reaction in each source database:
- BiGG DKMPPD3_1 (Acireductone Synthase (Homo Sapiens)): H+ + Phosphate + 1,2-Dihydroxy-5-(methylthio)pent-1-en-3-one = H2O H2O + 2,3-diketo-5-methylthio-1-phosphopentane
- BiGG ENOPH (Enolase-phosphatase E1): Phosphate + 1,2-Dihydroxy-5-(methylthio)pent-1-en-3-one = H2O H2O + 2,3-diketo-5-methylthio-1-phosphopentane
- BiGG HMR_5387 (5- (Methylthio)-2, 3-Dioxopentyl-Phosphate Phosphohydrolase (Isomerizing)): Phosphate + 1,2-Dihydroxy-5-(Methylthio)Pent-1-En-3-One = H2O H2O + 2,3-diketo-5-methylthio-1-phosphopentane
- KEGG R07395 (5-(methylthio)-2,3-dioxopentyl-phosphate phosphohydrolase (isomerizing)): 2,3-Diketo-5-methylthiopentyl-1-phosphate + H2O <=> 1,2-Dihydroxy-5-(methylthio)pent-1-en-3-one + Orthophosphate
- MetaCyc 3.1.3.77-RXN: 5-(methylsulfanyl)-2,3-dioxopentyl 1-phosphate + H2O => H+ + 1,2-dihydroxy-5-(methylsulfanyl)pent-1-en-3-one + phosphate
- Rhea 21700: 5-methylsulfanyl-2,3-dioxopentyl phosphate + H2O = 1,2-dihydroxy-5-(methylsulfanyl)pent-1-en-3-one + phosphate
- VMH DKMPPD3: Water + 2,3-diketo-5-methylthio-1-phosphopentane => h + hydrogenphosphate + 1,2-Dihydroxy-5-(Methylthio)Pent-1-En-3-One
- VMH HMR_5387: Water + 2,3-diketo-5-methylthio-1-phosphopentane => hydrogenphosphate + 1,2-Dihydroxy-5-(Methylthio)Pent-1-En-3-One
